(5S)-hydroperoxy-(18S)-hydroxy-(6E,8Z,11Z,14Z,16E)-eicosapentaenoate + AH2 = 18S-resolvin E2 + A + H2O
Rhea reaction RHEA:52024

Left side:
- (5S)-hydroperoxy-(18S)-hydroxy-(6E,8Z,11Z,14Z,16E)-eicosapentaenoate [(5S)-hydroperoxy-(18S)-hydroxy-(6E,8Z,11Z,14Z,16E)-icosapentaenoate]: CHEBI:132091; formula C20H29O5, charge -1; SMILES CC[C@H](O)/C=C/C=C\C/C=C\C/C=C\C=C\[C@H](CCCC(=O)[O-])OO
- AH2 [hydrogen donor]: CHEBI:17499; formula H2R, charge 0; SMILES [H]*[H]
Right side:
- 18S-resolvin E2 [(18S)-resolvin E2(1−)]: CHEBI:136056; formula C20H29O4, charge -1; SMILES CC[C@H](O)/C=C/C=C\C/C=C\C/C=C\C=C\[C@@H](O)CCCC(=O)[O-]
- A [hydrogen acceptor]: CHEBI:13193; formula R, charge 0; SMILES *
- H2O [water]: CHEBI:15377; formula H2O, charge 0; SMILES O
Reaction SMILES (left to right): CC[C@H](O)/C=C/C=C\C/C=C\C/C=C\C=C\[C@H](CCCC(=O)[O-])OO.[H]*[H]>>CC[C@H](O)/C=C/C=C\C/C=C\C/C=C\C=C\[C@@H](O)CCCC(=O)[O-].*.[H]O[H]
Status: approved, chemically balanced.
Cross-references: Reactome R-HSA-9018867.3

Literature: PMID:21206090, PMID:22450811
